Increase, Energetic demands and therefore metabolic stress leads to Increased, Appetite and hunger
Key event relationship 567, AOP-Wiki
Upstream event: Increase, Energetic demands and therefore metabolic stress
Downstream event: Increased, Appetite and hunger

Part of:
- Increased metabolic stress contributes to abnormal foraging and leads to colony loss/failure (AOP 81)